Compound: (1S,2S)-1-Hydroxypropane-1,2,3-tricarboxylate
KEGG compound C04617
Also called: D-erythro-Isocitric acid

## Properties
- Formula: C6H8O7
- Exact mass: 192.027
- Mol weight: 192.1235

## Reactions
- (1R,2S)-1-Hydroxypropane-1,2,3-tricarboxylate <=> (1S,2S)-1-Hydroxypropane-1,2,3-tricarboxylate (R02318, EC 5.1.2.6)

## Cross-references
- CAS: 30810-51-6
- PubChem: 7207
- ChEBI: 15563 160
- PDB-CCD: N81[PDBj]
- NIKKAJI: J1.823.595A
